MNXR164117: ferruginol monooxygenase

Reaction: ferruginol (MNXM53319) + a reduced flavin (MNXM728238) + O2 (MNXM735438) = an oxidized flavin (MNXM729100) + 11-hydroxyferruginol (MNXM745645) + H2O (WATER)
Not balanced or not checked.
Compounds:
- ferruginol (MNXM53319; chebi:78274), C20H30O, charge 0, SMILES CC(C)C1=C(O)C=C2C(=C1)CC[C@H]1C(C)(C)CCC[C@]21C
- a reduced flavin (MNXM728238; chebi:62787), C12H11N4O2*, charge 0, SMILES [*]N1C2=CC(C)=C(C)C=C2NC2=C1NC(=O)NC2=O
- O2 (MNXM735438; chebi:15379), O2, charge 0, SMILES O=O
- an oxidized flavin (MNXM729100; chebi:60531), C12H8N4O2*, charge -1, SMILES [*]N1C2=CC(C)=C(C)C=C2N=C2C(=O)[N-]C(=O)N=C21
- 11-hydroxyferruginol (MNXM745645; chebi:138942), C20H30O2, charge 0, SMILES CC(C)C1=C(O)C(O)=C2C(=C1)CC[C@H]1C(C)(C)CCC[C@]21C
- H2O (WATER; mnx:WATER), H2O, charge 0, SMILES [H]O[H]
EC numbers: 1.14.14.60 (ferruginol monooxygenase)

The same reaction in each source database:
- MetaCyc RXN-18880: ferruginol + a reduced [NADPH-hemoprotein reductase] + dioxygen => 11-hydroxyferruginol + an oxidized [NADPH-hemoprotein reductase] + H2O
